S-adenosyl-L-methionine salvage I

Source: MetaCyc pathway diagram

Processes:
1. H2O + SAH => adenine + S-ribosyl-L-homocysteine
   catalysed by: MtnN; MqnB; Mtn (inhibited by 5'-chloroformycin, S-formycinylhomocysteine, 5'-methylthioformycin, 5'-ethylthioadenosine, 5'-methylthiotubercidin, 5'-n-propylthioadenosine, S-tubercidinylhomocysteine, formycin A)
2. S-ribosyl-L-homocysteine => AI-2 + L-homocysteine
   catalysed by: LuxS
3. L-homocysteine + 5-methyltetrahydropteroyl tri-L-glutamate <=> met + tetrahydropteroyl tri-L-glutamate
   catalysed by: methionine synthase; MetE (inhibited by phosphate, EDTA); MetE; homocysteine methyltransferase; MetE [extracellular region] (needs or is activated by Zn2+ [extracellular region]) (inhibited by EDTA [extracellular region], tetrahydropteroyl-α-glutamylglutamate [extracellular region], 5-methyl-tetrahydropteroyl-α-glutamylglutamate [extracellular region], pteroyl-γ-glutamyl-γ-glutamylglutamate [extracellular region])
4. met + ATP + H2O => phosphate + diphosphate + SAM
   catalysed by: Sam1 (needs or is activated by SAM, Mg2+, K+) (inhibited by triphosphate, trifluoromethionine, (2S,4Z)-2-aminohex-4-enoate, diphosphate, cycloleucine, GTP, (2S)-2-aminohex-4-ynoate, SAM); methionine adenosyltransferase [cytoplasm] (needs or is activated by K+ [cytoplasm], ammonium [cytoplasm], Mn2+ [cytoplasm], Mg2+ [cytoplasm], Co2+ [cytoplasm]) (inhibited by GTP [cytoplasm], phosphate [cytoplasm], ADP [cytoplasm], CTP [cytoplasm], diphosphate [cytoplasm], cycloleucine [cytoplasm], L-ethionine [cytoplasm], SAM [cytoplasm], triphosphate [cytoplasm]); methionine adenosyltransferase (inhibited by SAM, diphosphate); Sam2; MetK; SAMS2; MetK (needs or is activated by Mg2+, K+) (inhibited by UO2+, triphosphate, 3-(sulfanylcarbamoyl)-L-alanine, phosphate, SAM, diphosphate, diimidotriphosphate, L-norleucine, adenylyl-imidodiphosphate); MetK (needs or is activated by Mg2+, K+); Sam-1
5. SAM + a demethylated methyl donor => H+ + a methylated methyl donor + SAH

Identifier: PWY-6151
